Pathway: coenzyme A biosynthesis
Organism: Bacillus cereus (strain ZK / E33L)

Class: Cofactor biosynthesis

Sub-pathway: CoA from (R)-pantothenate
Step 1 of 5: Type II pantothenate kinase, gene coaW (BCE33L2629), UniProt Q63A51, EC 2.7.1.33
  (R)-pantothenate + ATP = (R)-4'-phosphopantothenate + ADP + H(+) [RHEA:16373]
  Location: Cytoplasm
  Function: Catalyzes the phosphorylation of pantothenate (Pan), the first step in CoA biosynthesis.
  Evidence for the pathway: by sequence model
Step 1 of 5: Type III pantothenate kinase, gene coaX (BCE33L0061), UniProt Q63HD3, EC 2.7.1.33
  (R)-pantothenate + ATP = (R)-4'-phosphopantothenate + ADP + H(+) [RHEA:16373]
  Cofactors: NH4(+), K(+)
  Location: Cytoplasm
  Evidence for the pathway: by sequence model
Step 4 of 5: Phosphopantetheine adenylyltransferase, gene coaD (BCE33L3688), UniProt Q635Z7, EC 2.7.7.3
  (R)-4'-phosphopantetheine + ATP + H(+) = 3'-dephospho-CoA + diphosphate [RHEA:19801]
  Cofactors: Mg(2+)
  Location: Cytoplasm
  Function: Reversibly transfers an adenylyl group from ATP to 4'-phosphopantetheine, yielding dephospho-CoA (dPCoA) and pyrophosphate.
  Evidence for the pathway: by sequence model
Step 5 of 5: Dephospho-CoA kinase, gene coaE (BCE33L4325), UniProt Q633L3, EC 2.7.1.24
  3'-dephospho-CoA + ATP = ADP + CoA + H(+) [RHEA:18245]
  Location: Cytoplasm
  Evidence for the pathway: by sequence model
